# 8(S)-HETE
KEGG compound C14776
Also called: (5Z,9E,11Z,14Z)-(8S)-8-Hydroxyeicosa-5,9,11,14-tetraenoic acid; (5Z,9E,11Z,14Z)-(8S)-8-Hydroxyicosa-5,9,11,14-tetraenoic acid

[Properties]
  Formula: C20H32O3
  Exact mass: 320.2351
  Mol weight: 320.47

[Pathways]
  Arachidonic acid metabolism (map00590)
  Metabolic pathways (map01100)
  PPAR signaling pathway (map03320)

[Classification]
  Lipids > FA  Fatty acyls > FA03 Eicosanoids > FA0306 Hydroxy/hydroperoxyeicosatetraenoic acids

[Cross-references]
  CAS: 98462-03-4
  PubChem: 17395774
  ChEBI: 34486
  LIPIDMAPS: LMFA03060006
  J-GLOBAL: J855.517F
